TGF-Beta-mediated skeletal muscle fibrosis
Role of Transforming Growth Factor-β in Skeletal Muscle Fibrosis: A Review. Ahmed Ismaeel, et al. Int J Mol Sci. 2019 May;20(10):2446. PMC6566291, F1

Mechanisms of TGF-β-mediated skeletal muscle fibrosis. Transforming growth factor beta (TGFB) promotes extracellular matrix (ECM) preservation by promoting the expression of profibrotic genes such as type I collagen. Members of the TGFB superfamily function by binding to TGFB type I receptor (TGFBRI) and TGFB type II receptor (TGFBRII). This triggers formation of a complex and phosphorylation and activation of SMAD2 and SMAD3 proteins, which then form a complex with SMAD4, allowing SMADs to be transported to the nucleus to bind transcription factors such as scleraxis. Another transcription factor, Sharp-1, associates with SMAD3 and antagonizes TGFB signaling. microRNA 29 (miR-29) leads to downregulated expression of pro-fibrotic genes. miR146a-5p leads to downregulated expression of SMAD4. Fibrinogen and osteopontin (OPN) are inflammatory molecules that lead to increased TGFB expression through increased neutrophil count and interleukin 1 beta (IL-1β) expression, respectively. Angiotensin II (Ang-II) signals through the angiotensin II receptor type I (AT-1R), coupled to heterotrimeric Gq proteins, stimulating NADPH oxidase (NOX)-derived reactive oxygen species (ROS) formation. Enhanced oxidative stress is another mechanism that leads to enhanced TGFB expression and signaling. Therapeutics targeting this pathway include antioxidants, NOX inhibitors, NF-E2-related factor 2 (Nrf2) activators, angiotensin-converting enzyme (ACE) inhibitors, and angiotensin receptor blockers (ARBs). Suramin is a TGFB receptor antagonist and decorin is an inhibitor or TGFB signaling that have also been implicated as TGFB-targeted treatments of skeletal muscle fibrosis.

Possible Homo sapiens genes, matched automatically to the figure's text: ACE, TGFBR1, SMAD2, SMAD3, SMAD4
